vinyl bromide
Homo sapiens, Comparative Toxicogenomics Database, MeSH C003763

Interactions in context:
- CYP2E1 protein results in increased oxidation of vinyl bromide (PMID 1664256)
